MNXR136948: transport of 3-dehydro-shikimate [periplasm-cytosol](secondary symport)

Reaction: PMF (MNXM01) [side 1] + 3-dehydroshikimate (MNXM611) [side 1] = PMF (MNXM01) [side 2] + 3-dehydroshikimate (MNXM611) [side 2]
Mass and charge balanced. Transport between compartments.
Compounds:
- PMF (MNXM01; mnx:PMF), H, charge 1, SMILES [H+]
- 3-dehydroshikimate (MNXM611; chebi:16630), C7H7O5, charge -1, SMILES O=C([O-])C1=CC(=O)[C@@H](O)[C@H](O)C1

The same reaction in each source database:
- ModelSEED rxn12374 (transport of 3-dehydro-shikimate [periplasm-cytosol](secondary symport); TRANS-RXN-27-BIS; transport of 3-dehydro-shikimate (secondary symport)): H+ [outside] + 3-Dehydroshikimate [outside] = H+ [inside] + 3-Dehydroshikimate [inside]
